BLA_0357 regulon
Bifidobacterium gallicum DSM 20093, RegPrecise 3

Biological process: Galactooligosaccharide utilization
Regulator family: ROK
Regulator locus tag: BIFGAL_00794
Regulog: BLA_0357 - Bifidobacteriaceae
Regulator type: Transcription factor
Size: 2 genes in 1 operons
Method: comparative genomics reconstruction; positions are relative to the first gene's start codon

Regulated operons:
Operon BLA_0357-glgX
  Site: TTTTGCAAAGTGAGTTGTGAAAA at -395 (score 5)
  BLA_0357 (BIFGAL_00794): Transcriptional regulator, ROK family
  glgX (BIFGAL_00793): Glycogen debranching enzyme (EC 3.2.1.-)
